A KEGG ortholog group

Functional classification
* KEGG Orthology (KO) > Not Included in Pathway or Brite > Unclassified: metabolism > Enzymes with EC numbers
* Enzymes > 1. Oxidoreductases > 1.3  Acting on the CH-CH group of donors > 1.3.1  With NAD+ or NADP+ as acceptor > 1.3.1.74  this ortholog [NAD(P)+]

Name of this ortholog: 2-alkenal reductase
KEGG ortholog K08070
EC: 1.3.1.74

Genes in model organisms
* Arabidopsis thaliana (thale cress): AT1G26320, AT3G03080, AT5G16960, AER, AT5G16980, AT5G16990, AT5G17000, AT5G37940, AT5G37980, AT5G38000

Cross-references
* GO: 0032440

References
* Mano J et al. The NADPH:quinone oxidoreductase P1-zeta-crystallin in Arabidopsis catalyzes the alpha,beta-hydrogenation of 2-alkenals: detoxication of the lipid peroxide-derived reactive aldehydes. Plant Cell Physiol 43:1445-55 (2002) doi:10.1093/pcp/pcf187
